Reaction: Core oligosaccharide lipid A with 1' diphosphate (MNXM1092724) + 1,2-dihexadecanoyl-sn-glycerol (MNXM3132) = Core oligosaccharide lipid A (MNXM47647) + 1,2-dihexadecanoyl-sn-glycero-3-phosphate (MNXM731668)
Not balanced or not checked.
Compounds:
- Core oligosaccharide lipid A with 1' diphosphate (MNXM1092724; biggM:colipaF)
- 1,2-dihexadecanoyl-sn-glycerol (MNXM3132; chebi:82929), C35H68O5, charge 0, SMILES CCCCCCCCCCCCCCCC(=O)OC[C@H](CO)OC(=O)CCCCCCCCCCCCCCC
- Core oligosaccharide lipid A (MNXM47647; biggM:colipa), C176H307N2O100P4, charge -7, SMILES CCCCCCCCCCCCCC(=O)OC(CCCCCCCCCCC)CC(=O)OC1C(NC(=O)CC(CCCCCCCCCCC)OC(=O)CCCCCCCCCCC)C(OCC2OC(OP(=O)([O-])O)C(NC(=O)CC(O)CCCCCCCCCCC)C(OC(=O)CC(O)CCCCCCCCCCC)C2O)OC(COC2(C(=O)[O-])CC(OC3(C(=O)[O-])CC(OC4(C(=O)[O-])CC(O)C(O)C(C(O)CO)O4)C(OC4OC(C)C(O)C(O)C4O)C(C(O)CO)O3)C(OC3OC(C(O)CO)C(OP(=O)([O-])O)C(OC4OC(C(O)COC5OC(C(O)CO)C(O)C(O)C5O)C(OP(=O)([O-])O)C(OC5OC(COC6OC(CO)C(O)C(O)C6O)C(O)C(OC6OC(CO)C(O)C(O)C6OC6OC(COC7OC(C(O)CO)C(O)C(O)C7O)C(O)C(O)C6O)C5O)C4O)C3O)C(C(O)CO)O2)C1OP(=O)([O-])O
- 1,2-dihexadecanoyl-sn-glycero-3-phosphate (MNXM731668; chebi:72859), C35H67O8P, charge -2, SMILES CCCCCCCCCCCCCCCC(=O)OC[C@H](COP(=O)([O-])[O-])OC(=O)CCCCCCCCCCCCCCC

The same reaction in each source database:
- BiGG: 1,2-Diacyl-sn-glycerol (dihexadecanoyl, n-C16:0) + Core oligosaccharide lipid A with 1' diphosphate  C161H260N2O91P5 = Core oligosaccharide lipid A + 1,2-dihexadecanoyl-sn-glycerol 3-phosphate

Names: Endotoxin Synthesis phosphotransferase n C16 0

Source identifiers: BiGG EDTXSCOF160
MetaNetX MNXR156145
